Target: IPP
Organism: Homo sapiens
Identifier: Q9Y573
Protein name: Actin-binding protein IPP

Regulation collected from pathway and interaction resources:
FOXP3 (Forkhead box protein P3) regulates transcription of IPP [HTRIdb; PMID 20554955]

Intercellular roles and location: intracellular, transmembrane